MNXR157326: Fatty Acid Beta Oxidation (C12:1->C10:1), Mitochondrial

Reaction: NADH + acetyl-CoA + FADH2 + (3E)-decenoyl-CoA + 3 H(+) = FAD + CoA + 5-Dodecenoyl Coenzyme A + NAD(+) + H2O
Mass and charge balanced.
Compounds:
- NADH (MNXM10; chebi:57945), C21H27N7O14P2, charge -2, SMILES NC(=O)C1=CN([C@@H]2O[C@H](COP(=O)([O-])OP(=O)([O-])OC[C@H]3O[C@@H](N4C=NC5=C4N=CN=C5N)[C@H](O)[C@@H]3O)[C@@H](O)[C@H]2O)C=CC1
- acetyl-CoA (MNXM1104266; chebi:57288), C23H34N7O17P3S, charge -4, SMILES CC(=O)SCCNC(=O)CCNC(=O)[C@H](O)C(C)(C)COP(=O)([O-])OP(=O)([O-])OC[C@H]1O[C@@H](N2C=NC3=C2N=CN=C3N)[C@H](O)[C@@H]1OP(=O)([O-])[O-]
- FADH2 (MNXM1105762; chebi:58307), C27H33N9O15P2, charge -2, SMILES CC1=CC2=C(C=C1C)N(C[C@H](O)[C@H](O)[C@H](O)COP(=O)([O-])OP(=O)([O-])OC[C@H]1O[C@@H](N3C=NC4=C3N=CN=C4N)[C@H](O)[C@@H]1O)C1=C(N2)C(=O)NC(=O)N1
- (3E)-decenoyl-CoA (MNXM1105996; chebi:84793), C31H48N7O17P3S, charge -4, SMILES CCCCCC/C=C/CC(=O)SCCNC(=O)CCNC(=O)[C@H](O)C(C)(C)COP(=O)([O-])OP(=O)([O-])OC[C@H]1O[C@@H](N2C=NC3=C2N=CN=C3N)[C@H](O)[C@@H]1OP(=O)([O-])[O-]
- H(+) (MNXM1; mnx:PROTON), H, charge 1, SMILES [H+]
- FAD (MNXM1364149; chebi:57692), C27H33N9O15P2, charge 0, SMILES CC1=CC2=C(C=C1C)N(C[C@H](O)[C@H](O)[C@H](O)COP(=O)(O)OP(=O)(O)OC[C@H]1O[C@@H](N3C=NC4=C3N=CN=C4N)[C@H](O)[C@@H]1O)C1=NC(=O)NC(=O)C1=N2
- CoA (MNXM727276; chebi:57287), C21H32N7O16P3S, charge -4, SMILES CC(C)(COP(=O)([O-])OP(=O)([O-])OC[C@H]1O[C@@H](N2C=NC3=C2N=CN=C3N)[C@H](O)[C@@H]1OP(=O)([O-])[O-])[C@@H](O)C(=O)NCCC(=O)NCCS
- 5-Dodecenoyl Coenzyme A (MNXM744684; biggM:dd5ecoa), C33H52N7O17P3S, charge -4, SMILES CCCCCCC=CCCCC(=O)SCCNC(=O)CCNC(=O)[C@H](O)C(C)(C)COP(=O)([O-])OP(=O)([O-])OC[C@H]1O[C@@H](N2C=NC3=C(N)N=CN=C32)[C@H](O)[C@@H]1OP(=O)([O-])[O-]
- NAD(+) (MNXM8; chebi:57540), C21H26N7O14P2, charge -1, SMILES NC(=O)C1=CC=C[N+]([C@@H]2O[C@H](COP(=O)([O-])OP(=O)([O-])OC[C@H]3O[C@@H](N4C=NC5=C4N=CN=C5N)[C@H](O)[C@@H]3O)[C@@H](O)[C@H]2O)=C1
- H2O (WATER; mnx:WATER), H2O, charge 0, SMILES [H]O[H]

The same reaction in each source database:
- BiGG FAOXC121C101m (Fatty Acid Beta Oxidation (C12:1->C10:1), Mitochondrial): Acetyl-CoA + Flavin adenine dinucleotide reduced + H+ + Nicotinamide adenine dinucleotide - reduced + 3-Decenoyl Coenzyme A = Coenzyme A + Flavin adenine dinucleotide oxidized + H2O H2O + Nicotinamide adenine dinucleotide + 5-Dodecenoyl Coenzyme A
